Smad2: innate immunity interactions
Curated in InnateDB. Organism: Mus musculus.

- Map3k7 physically interacts with Smad2 (physical interaction). coimmunoprecipitation, kidney cell line, PMID 15911626
- Smad2 interacts with Fshb (physical association; Fshb dna). affinity chromatography technology, gonadotrophic cell, PMID 16461939
- Smad2 interacts with Irf4 (physical association). anti tag coimmunoprecipitation, epithelial cell, embryonic kidney cell line, PMID 23913959
- Smad2 interacts with Smad4 (physical association). anti bait coimmunoprecipitation, fibroblast, embryonic fibroblast cell line, PMID 18764783; affinity chromatography technology, PMID 12672795; affinity chromatography technology, PMID 14764653; affinity chromatography technology, PMID 17452626; proximity ligation assay, PMID 22442258; affinity chromatography technology, PMID 21145499; affinity chromatography technology, PMID 23973329
- Smad2 physically interacts with Cdh1 (physical interaction; Cdh1 dna). chromatin immunoprecipitation assays, epithelial cell, palate, PMID 17452626
- Smad2 physically interacts with Lef1 (physical interaction). coimmunoprecipitation, epithelial cell, palate, PMID 17452626
- Smad4 physically interacts with Smad2 (physical interaction). coimmunoprecipitation, epithelial cell, palate, PMID 17452626
- Ubiquitination reaction involving Smad2 and Itch (ubiquitination reaction; Itch as enzyme, Smad2 as enzyme target). enzymatic study, kidney cell line, PMID 15350225